Transport (pathway) (part 1 of 3)

ModelSEED model template for fungi. Each reaction is followed by the functional roles that bring it into a model.

Glycine [outside] <=> Glycine [inside] (rxn05218; gapfilling)
H2O [outside] <=> H2O [inside] (rxn05319; spontaneous)
CO2 [outside] <=> CO2 [inside] (rxn05467; spontaneous)
O2 [outside] => O2 [inside] (rxn05468; spontaneous)
AMP [outside] + H+ [outside] <=> AMP [inside] + H+ [inside] (rxn05497; gapfilling)
CMP [outside] + H+ [outside] <=> CMP [inside] + H+ [inside] (rxn05525; gapfilling)
H2O [inside] + ATP [inside] + PPi [outside] <=> ADP [inside] + Phosphate [inside] + PPi [inside] + H+ [inside] (rxn05635; gapfilling)
Formate [outside] <=> Formate [inside] (rxn09682; gapfilling)
H2O [inside] + ATP [inside] <=> ADP [inside] + Phosphate [inside] + H+ [outside] (rxn09694; gapfilling)
S-Adenosyl-L-methionine [outside] + H+ [outside] <=> S-Adenosyl-L-methionine [inside] + H+ [inside] (rxn09696; gapfilling)
DMSO [inside] + 2-Demethylmenaquinol 8 [outside] <=> H2O [inside] + Methyl sulfide [inside] + 2-Demethylmenaquinone 8 [outside] (rxn10130; gapfilling)
H2O [inside] + ATP [inside] + Succinate [outside] <=> ADP [inside] + Phosphate [inside] + Succinate [inside] + H+ [inside] (rxn10138; gapfilling)
H2O [inside] + ATP [inside] + H+ [inside] <=> ADP [inside] + Phosphate [inside] + 2 H+ [outside] (rxn10443; gapfilling)
3 H+ [inside] + 2 ferredoxin (reduced) 2[4Fe-4S] [inside] <=> H+ [outside] + H2 [inside] + 2 ferredoxin (oxidized) 2[4Fe-4S] [inside] (rxn10507; gapfilling)
1.8 H+ [inside] + coenzyme ferredoxin 420-2 (reduced) [inside] + methanophenazine (oxidized) [inside] <=> 1.8 H+ [outside] + coenzyme ferredoxin 420-2 (oxidized) [inside] + methanophenazine (reduced) [inside] (rxn10513; gapfilling)
GSH [outside] <=> GSH [inside] (rxn10829; gapfilling)
CoA [outside] <=> CoA [inside] (rxn10832; gapfilling)
Phosphate [inside] <=> Phosphate [outside] (rxn10838; gapfilling)
Formate [inside] + H+ [outside] <=> Formate [outside] + H+ [inside] (rxn10860; gapfilling)
H2O [inside] + ATP [inside] + Glycine [outside] <=> ADP [inside] + Phosphate [inside] + Glycine [inside] + H+ [inside] (rxn10862; gapfilling)
Succinate [outside] <=> Succinate [inside] (rxn10952; gapfilling)
H+ [outside] <=> H+ [inside] (rxn11009; gapfilling)
H+ [outside] + Galactose [outside] <=> H+ [inside] + Galactose [inside] (rxn11099; gapfilling)
H+ [outside] + galacturonate [outside] <=> H+ [inside] + D-Galacturonate [inside] (rxn11100; gapfilling)
H+ [outside] + Isoleucine [outside] <=> H+ [inside] + L-Isoleucine [inside] (rxn11110; gapfilling)
H+ [outside] + Leucine [outside] <=> H+ [inside] + L-Leucine [inside] (rxn11119; gapfilling)
NH3 [outside] + H+ [outside] <=> NH3 [inside] + H+ [inside] (rxn11158; gapfilling)
H+ [outside] + Valine [outside] <=> H+ [inside] + L-Valine [inside] (rxn11190; gapfilling)
H+ [outside] + Ribose [outside] <=> H+ [inside] + D-Ribose [inside] (rxn11277; gapfilling)
H+ [outside] + Asparagine [outside] <=> H+ [inside] + L-Asparagine [inside] (rxn11321; gapfilling)
H+ [outside] + Histidine [outside] <=> H+ [inside] + L-Histidine [inside] (rxn11327; gapfilling)
H+ [outside] + Phenylalanine [outside] <=> L-Phenylalanine [inside] + H+ [inside] (rxn11337; gapfilling)
PPi [outside] + 2 H+ [outside] <=> PPi [inside] + 2 H+ [inside] (rxn11395; gapfilling)
GSH [outside] + H+ [outside] <=> GSH [inside] + H+ [inside] (rxn12539; gapfilling)
NADP [inside] <=> NADP [outside] (rxn13360; gapfilling)
ADP [inside] + Phosphate [inside] + 3 H+ [outside] <=> H2O [inside] + ATP [inside] + 2 H+ [inside] (rxn13766; gapfilling)
H2O [inside] + ATP [inside] + Urea [outside] <=> ADP [inside] + Phosphate [inside] + H+ [inside] + Urea [inside] (rxn05157; gapfilling)
H2O [inside] + ATP [inside] + Co2+ [outside] <=> ADP [inside] + Phosphate [inside] + H+ [inside] + Co2+ [inside] (rxn05166; gapfilling)
H2O [inside] + ATP [inside] + L-Threonine [outside] <=> ADP [inside] + Phosphate [inside] + H+ [inside] + L-Threonine [inside] (rxn05169; gapfilling)
H2O [inside] + ATP [inside] + D-Aspartate [outside] <=> ADP [inside] + Phosphate [inside] + H+ [inside] + D-Aspartate [inside] (rxn05178; gapfilling)
H2O [inside] + ATP [inside] + Tungsten [outside] <=> ADP [inside] + Phosphate [inside] + H+ [inside] + Tungsten [inside] (rxn05182; gapfilling)
H2O [inside] + ATP [inside] + D-Allose [outside] <=> ADP [inside] + Phosphate [inside] + H+ [inside] + D-Allose [inside] (rxn05185; gapfilling)
H2O [inside] + ATP [inside] + Fe-enterochlin [outside] <=> ADP [inside] + Phosphate [inside] + H+ [inside] + Fe-enterochlin [inside] (rxn05190; gapfilling)
H2O [inside] + ATP [inside] + Alkylphosphonate [outside] <=> ADP [inside] + Phosphate [inside] + H+ [inside] + Alkylphosphonate [inside] (rxn05191; gapfilling)
H2O [inside] + ATP [inside] + 2-(beta-D-Glucosyl)-sn-glycerol [outside] <=> ADP [inside] + Phosphate [inside] + H+ [inside] + 2-(beta-D-Glucosyl)-sn-glycerol [inside] (rxn05194; gapfilling)
H2O [inside] + ATP [inside] + Fe+3 [outside] => ADP [inside] + Phosphate [inside] + H+ [inside] + Fe+3 [inside] (rxn05195; universal)
H2O [inside] + ATP [inside] + Glutamine [outside] <=> ADP [inside] + Phosphate [inside] + H+ [inside] + Glutamine [inside] (rxn05196; gapfilling)
H+ [outside] + Guanine [outside] <=> H+ [inside] + Guanine [inside] (rxn05203; gapfilling)
Phosphate [outside] + Na+ [outside] <=> Phosphate [inside] + Na+ [inside] (rxn05210; gapfilling)
Cu2+ [outside] <=> Cu2+ [inside] (rxn05212; gapfilling)
L-Asparagine [outside] <=> L-Asparagine [inside] (rxn05220; gapfilling)
L-Tryptophan [outside] <=> L-Tryptophan [inside] (rxn05222; gapfilling)
H2O [inside] + ATP [inside] + L-Cysteine [outside] => ADP [inside] + Phosphate [inside] + H+ [inside] + L-Cysteine [inside] (rxn05237; conditional)
  requires: Cysteine ABC transporter, substrate-binding protein
Sulfate [outside] <=> Sulfate [inside] (rxn05238; gapfilling)
L-Leucine [outside] + Na+ [outside] <=> L-Leucine [inside] + Na+ [inside] (rxn05240; gapfilling)
L-Isoleucine [outside] + Na+ [outside] <=> L-Isoleucine [inside] + Na+ [inside] (rxn05241; gapfilling)
L-Valine [outside] + Na+ [outside] <=> L-Valine [inside] + Na+ [inside] (rxn05242; gapfilling)
L-Valine [outside] <=> L-Valine [inside] (rxn05245; gapfilling)
H+ [outside] + Folate [outside] <=> H+ [inside] + Folate [inside] (rxn05255; gapfilling)
H+ [outside] + L-Histidine [outside] <=> H+ [inside] + L-Histidine [inside] (rxn05299; conditional)
H+ [outside] + PAN [outside] <=> H+ [inside] + PAN [inside] (rxn05308; gapfilling)
Niacin [outside] <=> Niacin [inside] (rxn05310; gapfilling)
Pyruvate [outside] + H+ [outside] <=> Pyruvate [inside] + H+ [inside] (rxn05469; gapfilling)
H+ [outside] + GMP [outside] <=> H+ [inside] + GMP [inside] (rxn05471; gapfilling)
H+ [outside] + Saligenin [outside] <=> H+ [inside] + Saligenin [inside] (rxn05472; gapfilling)
H+ [outside] + 2-Phosphoglycolate [outside] <=> H+ [inside] + 2-Phosphoglycolate [inside] (rxn05473; gapfilling)
H+ [outside] + 2-Phospho-D-glycerate [outside] <=> H+ [inside] + 2-Phospho-D-glycerate [inside] (rxn05474; gapfilling)
H+ [outside] + 3-aminobutanoic acid [outside] <=> H+ [inside] + 3-aminobutanoic acid [inside] (rxn05475; gapfilling)
H+ [outside] + 3'-AMP [outside] <=> H+ [inside] + 3'-AMP [inside] (rxn05476; gapfilling)
H+ [outside] + 3'-CMP [outside] <=> H+ [inside] + 3'-CMP [inside] (rxn05477; gapfilling)
H+ [outside] + Gp [outside] <=> H+ [inside] + Gp [inside] (rxn05478; gapfilling)
H+ [outside] + 3-Phosphoglycerate [outside] <=> H+ [inside] + 3-Phosphoglycerate [inside] (rxn05479; gapfilling)
H+ [outside] + 3'-UMP [outside] <=> H+ [inside] + 3'-UMP [inside] (rxn05480; gapfilling)
H+ [outside] + 5-Methylthio-D-ribose [outside] <=> H+ [inside] + 5-Methylthio-D-ribose [inside] (rxn05481; gapfilling)
H+ [outside] + 6-Phospho-D-gluconate [outside] <=> H+ [inside] + 6-Phospho-D-gluconate [inside] (rxn05482; gapfilling)
L-Lyxitol [outside] <=> L-Lyxitol [inside] (rxn05483; gapfilling)
H+ [outside] + N-Acetyl-D-mannosamine [outside] <=> H+ [inside] + N-Acetyl-D-mannosamine [inside] (rxn05486; gapfilling)
H+ [outside] + Neu5Ac [outside] <=> H+ [inside] + Neu5Ac [inside] (rxn05487; gapfilling)
Acetate [inside] + H+ [inside] => Acetate [outside] + H+ [outside] (rxn05488; gapfilling)
H2O [inside] + ATP [inside] + ACTN [outside] <=> ADP [inside] + Phosphate [inside] + H+ [inside] + ACTN [inside] (rxn05489; gapfilling)
H2O [inside] + ATP [inside] + ACTN [inside] <=> ADP [inside] + Phosphate [inside] + H+ [inside] + ACTN [outside] (rxn05490; gapfilling)
H+ [outside] + Adenine [outside] <=> H+ [inside] + Adenine [inside] (rxn05491; gapfilling)
H+ [outside] + beta-Alanine [outside] <=> H+ [inside] + beta-Alanine [inside] (rxn05495; gapfilling)
L-Alanine [outside] + H+ [outside] <=> L-Alanine [inside] + H+ [inside] (rxn05496; conditional)
  requires: Putative alanine/glycine transport protein OR Sodium:alanine symporter family protein
Antimonite [inside] <=> Antimonite [outside] (rxn05498; gapfilling)
D-Arabinose [outside] <=> D-Arabinose [inside] (rxn05499; gapfilling)
H+ [outside] + Phosphoarginine [outside] <=> H+ [inside] + Phosphoarginine [inside] (rxn05502; gapfilling)
Na+ [outside] + Bile acid [outside] <=> Na+ [inside] + Bile acid [inside] (rxn05510; gapfilling)
H+ [outside] + BDOH [outside] <=> H+ [inside] + BDOH [inside] (rxn05511; gapfilling)
H2O [inside] + ATP [inside] + Ca2+ [inside] <=> ADP [inside] + Phosphate [inside] + Ca2+ [outside] + H+ [inside] (rxn05513; gapfilling)
H+ [outside] + Chorismate [outside] <=> H+ [inside] + Chorismate [inside] (rxn05519; gapfilling)
Mn2+ [outside] + H+ [outside] + Citrate [outside] <=> Mn2+ [inside] + H+ [inside] + Citrate [inside] (rxn05520; gapfilling)
H+ [outside] + Citrate [outside] + Ni2+ [outside] <=> H+ [inside] + Citrate [inside] + Ni2+ [inside] (rxn05521; gapfilling)
H+ [outside] + Citrate [outside] + Co2+ [outside] <=> H+ [inside] + Citrate [inside] + Co2+ [inside] (rxn05522; gapfilling)
Zn2+ [outside] + H+ [outside] + Citrate [outside] <=> Zn2+ [inside] + H+ [inside] + Citrate [inside] (rxn05523; gapfilling)
H+ [outside] + Cys-Gly [outside] <=> H+ [inside] + Cys-Gly [inside] (rxn05529; gapfilling)
H+ [outside] + Dextrin [outside] <=> H+ [inside] + Dextrin [inside] (rxn05531; gapfilling)
Glycerone [outside] <=> Glycerone [inside] (rxn05532; gapfilling)
H2O [inside] + ATP [inside] + Djenkolate [outside] <=> ADP [inside] + Phosphate [inside] + H+ [inside] + Djenkolate [inside] (rxn05548; gapfilling)
H2O [inside] + ATP [inside] + Ectoine [outside] <=> ADP [inside] + Phosphate [inside] + H+ [inside] + Ectoine [inside] (rxn05550; gapfilling)
H+ [outside] + Ethanol [inside] => H+ [inside] + Ethanol [outside] (rxn05553; gapfilling)
2 Phosphate [inside] + D-fructose-6-phosphate [outside] <=> 2 Phosphate [outside] + D-fructose-6-phosphate [inside] (rxn05554; gapfilling)
H2O [inside] + ATP [inside] + Ferroxamine [outside] <=> ADP [inside] + Phosphate [inside] + H+ [inside] + Ferroxamine [inside] (rxn05558; gapfilling)
2 Phosphate [inside] + Glucose-1-phosphate [outside] <=> 2 Phosphate [outside] + Glucose-1-phosphate [inside] (rxn05562; gapfilling)
D-Glucosamine phosphate [outside] <=> D-Glucosamine phosphate [inside] (rxn05568; gapfilling)
H2O [inside] + ATP [inside] + gamma-butyrobetaine [outside] <=> ADP [inside] + Phosphate [inside] + H+ [inside] + gamma-butyrobetaine [inside] (rxn05570; gapfilling)
Glyoxalate [outside] + H+ [outside] <=> Glyoxalate [inside] + H+ [inside] (rxn05577; gapfilling)
Glycogen [outside] <=> Glycogen [inside] (rxn05580; gapfilling)
Hg2+ [outside] <=> Hg2+ [inside] (rxn05586; gapfilling)
H+ [outside] + Isocitrate [outside] <=> H+ [inside] + Isocitrate [inside] (rxn05590; gapfilling)
H+ [outside] + K+ [outside] <=> H+ [inside] + K+ [inside] (rxn05595; gapfilling)
H2O [inside] + ATP [inside] + Lanthionine [outside] <=> ADP [inside] + Phosphate [inside] + H+ [inside] + Lanthionine [inside] (rxn05597; gapfilling)
H2O [inside] + ATP [inside] + Lipoate [outside] <=> ADP [inside] + Phosphate [inside] + H+ [inside] + Lipoate [inside] (rxn05601; gapfilling)
H+ [outside] + D-Malate [outside] <=> H+ [inside] + D-Malate [inside] (rxn05603; gapfilling)
H+ [outside] + D-Mannose1-phosphate [outside] <=> H+ [inside] + D-Mannose1-phosphate [inside] (rxn05609; gapfilling)
L-Methionine [inside] + H+ [outside] <=> L-Methionine [outside] + H+ [inside] (rxn05615; gapfilling)
NAC [outside] <=> NAC [inside] (rxn05623; gapfilling)
H+ [outside] + Nitrite [inside] <=> H+ [inside] + Nitrite [outside] (rxn05626; gapfilling)
Ornithine [outside] + H+ [outside] <=> Ornithine [inside] + H+ [inside] (rxn05628; gapfilling)
H+ [outside] + Palatinose [outside] <=> H+ [inside] + Palatinose [inside] (rxn05629; gapfilling)
Phosphoenolpyruvate [outside] + H+ [outside] <=> Phosphoenolpyruvate [inside] + H+ [inside] (rxn05630; gapfilling)
H+ [outside] + Propionate [outside] <=> H+ [inside] + Propionate [inside] (rxn05634; gapfilling)
H+ [outside] + Urate [outside] <=> H+ [inside] + Urate [inside] (rxn05636; gapfilling)
H2O [inside] + ATP [inside] + Octodecanoyl-ACP [outside] <=> ADP [inside] + Phosphate [inside] + H+ [inside] + Octodecanoyl-ACP [inside] (rxn05637; gapfilling)
H+ [outside] + D-O-Phosphoserine [outside] <=> H+ [inside] + D-O-Phosphoserine [inside] (rxn05639; gapfilling)
H+ [outside] + phosphoserine [outside] <=> H+ [inside] + phosphoserine [inside] (rxn05640; gapfilling)
H2O [inside] + ATP [inside] + Puromycin [inside] <=> ADP [inside] + Phosphate [inside] + H+ [inside] + Puromycin [outside] (rxn05641; gapfilling)
H+ [outside] + Melitose [outside] <=> H+ [inside] + Melitose [inside] (rxn05643; gapfilling)
H+ [outside] + Spermidine [inside] <=> H+ [inside] + Spermidine [outside] (rxn05652; gapfilling)
L-Sorbose [outside] <=> L-Sorbose [inside] (rxn05653; gapfilling)
H2O [inside] + ATP [inside] + Thioglycolate [outside] <=> ADP [inside] + Phosphate [inside] + H+ [inside] + Thioglycolate [inside] (rxn05657; gapfilling)
H+ [outside] + Thymine [outside] <=> H+ [inside] + Thymine [inside] (rxn05659; gapfilling)
H+ [outside] + Trimetaphosphate [outside] <=> H+ [inside] + Trimetaphosphate [inside] (rxn05661; gapfilling)
H+ [outside] + UMP [outside] <=> H+ [inside] + UMP [inside] (rxn05665; gapfilling)
H+ [outside] + D-Glutamate [outside] <=> H+ [inside] + D-Glutamate [inside] (rxn05672; gapfilling)
H+ [outside] + Citrulline [outside] <=> H+ [inside] + Citrulline [inside] (rxn05674; gapfilling)
H+ [outside] + D-mannose-6-phosphate [outside] <=> H+ [inside] + D-mannose-6-phosphate [inside] (rxn05676; gapfilling)
H+ [outside] + Quinol [outside] <=> H+ [inside] + Quinol [inside] (rxn05678; gapfilling)
H+ [outside] + dTMP [outside] <=> H+ [inside] + dTMP [inside] (rxn05679; gapfilling)
H+ [outside] + L-Homoserine [outside] <=> H+ [inside] + L-Homoserine [inside] (rxn05684; gapfilling)
H+ [outside] + Ribitol [outside] <=> H+ [inside] + Ribitol [inside] (rxn05685; gapfilling)
H+ [outside] + Tyramine [outside] <=> H+ [inside] + Tyramine [inside] (rxn05686; gapfilling)
H+ [outside] + D-Tagatose [outside] <=> H+ [inside] + D-Tagatose [inside] (rxn05689; gapfilling)
H+ [outside] + D-Fucose [outside] <=> H+ [inside] + D-Fucose [inside] (rxn05690; gapfilling)
H+ [outside] + L-Fucose [outside] <=> H+ [inside] + L-Fucose [inside] (rxn05691; gapfilling)
H+ [outside] + L-Lyxose [outside] <=> H+ [inside] + L-Lyxose [inside] (rxn05692; gapfilling)
H+ [outside] + Stachyose [outside] <=> H+ [inside] + Stachyose [inside] (rxn05693; gapfilling)
H+ [outside] + 5-Oxoproline [outside] <=> H+ [inside] + 5-Oxoproline [inside] (rxn05694; gapfilling)
H+ [outside] + Inulin [outside] <=> H+ [inside] + Inulin [inside] (rxn05695; gapfilling)
H+ [outside] + Glucosaminate [outside] <=> H+ [inside] + Glucosaminate [inside] (rxn05696; gapfilling)
H+ [outside] + D-Psicose [outside] <=> H+ [inside] + D-Psicose [inside] (rxn05697; gapfilling)
H+ [outside] + Lactulose [outside] <=> H+ [inside] + Lactulose [inside] (rxn05698; gapfilling)
H+ [outside] + Gentiobiose [outside] <=> H+ [inside] + Gentiobiose [inside] (rxn05699; gapfilling)
H+ [outside] + Amygdalin [outside] <=> H+ [inside] + Amygdalin [inside] (rxn05700; gapfilling)
H+ [outside] + Hydroxylamine [outside] <=> H+ [inside] + Hydroxylamine [inside] (rxn05703; gapfilling)
H+ [outside] + Methanamine [outside] <=> H+ [inside] + Methanamine [inside] (rxn05704; gapfilling)
H+ [outside] + Histamine [outside] <=> H+ [inside] + Histamine [inside] (rxn05706; gapfilling)
H+ [outside] + Formamide [outside] <=> H+ [inside] + Formamide [inside] (rxn05708; gapfilling)
H+ [outside] + D-Lysine [outside] <=> H+ [inside] + D-Lysine [inside] (rxn05709; gapfilling)
H+ [outside] + Ethylamine [outside] <=> H+ [inside] + Ethylamine [inside] (rxn05710; gapfilling)
H+ [outside] + D-Asparagine [outside] <=> H+ [inside] + D-Asparagine [inside] (rxn05711; gapfilling)
H+ [outside] + D-Chondrosamine [outside] <=> H+ [inside] + D-Chondrosamine [inside] (rxn05713; gapfilling)
H+ [outside] + D-Mannosamine [outside] <=> H+ [inside] + D-Mannosamine [inside] (rxn05714; gapfilling)
H+ [outside] + D-Valine [outside] <=> H+ [inside] + D-Valine [inside] (rxn05715; gapfilling)
H+ [outside] + Phosphoethanolamine [outside] <=> H+ [inside] + Phosphoethanolamine [inside] (rxn05716; gapfilling)
H+ [outside] + Triphosphate [outside] <=> H+ [inside] + Triphosphate [inside] (rxn05717; gapfilling)
H+ [outside] + Phosphocholine [outside] <=> H+ [inside] + Phosphocholine [inside] (rxn05718; gapfilling)
H+ [outside] + 3',5'-Cyclic CMP [outside] <=> H+ [inside] + 3',5'-Cyclic CMP [inside] (rxn05719; gapfilling)
H+ [outside] + cGMP [outside] <=> H+ [inside] + cGMP [inside] (rxn05720; gapfilling)
H+ [outside] + AMP 2'-phosphate [outside] <=> H+ [inside] + AMP 2'-phosphate [inside] (rxn05721; gapfilling)
H+ [outside] + Thiamine phosphate [outside] <=> H+ [inside] + Thiamine phosphate [inside] (rxn05722; gapfilling)
H+ [outside] + Phosphocreatine [outside] <=> H+ [inside] + Phosphocreatine [inside] (rxn05723; gapfilling)
H+ [outside] + 2'-Cytidylic acid [outside] <=> H+ [inside] + 2'-Cytidylic acid [inside] (rxn05724; gapfilling)
H+ [outside] + Ciliatine [outside] <=> H+ [inside] + Ciliatine [inside] (rxn05725; gapfilling)
H+ [outside] + Fosfonet [outside] <=> H+ [inside] + Fosfonet [inside] (rxn05726; gapfilling)
H+ [outside] + 2-Deoxy-D-glucose 6-phosphate [outside] <=> H+ [inside] + 2-Deoxy-D-glucose 6-phosphate [inside] (rxn05727; gapfilling)
H+ [outside] + H2S2O3 [outside] <=> H+ [inside] + H2S2O3 [inside] (rxn05728; gapfilling)
H+ [outside] + Tetrathionate [outside] <=> H+ [inside] + Tetrathionate [inside] (rxn05730; gapfilling)
H+ [outside] + Taurocholate [outside] <=> H+ [inside] + Taurocholate [inside] (rxn05731; gapfilling)
H+ [outside] + Nitrate [inside] + mql7 [inside] <=> H2O [inside] + Nitrite [inside] + Menaquinone 7 [inside] (rxn05748; gapfilling)
H+ [outside] + Ag [inside] <=> H+ [inside] + Ag [outside] (rxn08091; gapfilling)
Cu2+ [inside] + H+ [outside] <=> Cu2+ [outside] + H+ [inside] (rxn08275; gapfilling)
Zymosterol [outside] <=> Zymosterol [inside] (rxn09649; gapfilling)
Xylose [outside] <=> Xylose [inside] (rxn09650; gapfilling)
Xylitol [outside] <=> Xylitol [inside] (rxn09651; gapfilling)
XAN [outside] <=> XAN [inside] (rxn09652; gapfilling)
2 H+ [outside] + Urea [outside] <=> 2 H+ [inside] + Urea [inside] (rxn09653; gapfilling)
Myristic acid [outside] <=> Myristic acid [inside] (rxn09654; gapfilling)
H+ [outside] + TRHL [outside] <=> H+ [inside] + TRHL [inside] (rxn09655; gapfilling)
H+ [outside] + Thymine [inside] <=> H+ [inside] + Thymine [outside] (rxn09656; gapfilling)
H+ [outside] + Sucrose [outside] <=> H+ [inside] + Sucrose [inside] (rxn09658; gapfilling)
Spermine [outside] <=> Spermine [inside] (rxn09659; gapfilling)
H+ [outside] + Spermidine [outside] <=> H+ [inside] + Spermidine [inside] (rxn09660; gapfilling)
Sorbitol [outside] <=> Sorbitol [inside] (rxn09662; gapfilling)
H+ [outside] + D-Ribose [outside] <=> H+ [inside] + D-Ribose [inside] (rxn09663; gapfilling)
H+ [outside] + Peptide [outside] <=> H+ [inside] + Peptide [inside] (rxn09664; gapfilling)
Adenosine 3-5-bisphosphate [outside] <=> Adenosine 3-5-bisphosphate [inside] (rxn09665; gapfilling)
octadecynoate [outside] <=> octadecynoate [inside] (rxn09667; gapfilling)
octadecenoate [outside] <=> octadecenoate [inside] (rxn09668; gapfilling)
ocdca [outside] <=> ocdca [inside] (rxn09669; gapfilling)
H+ [outside] + Nicotinamide ribonucleotide [outside] <=> H+ [inside] + Nicotinamide ribonucleotide [inside] (rxn09670; gapfilling)
H+ [outside] + S-Methyl-L-methionine [outside] <=> H+ [inside] + S-Methyl-L-methionine [inside] (rxn09671; gapfilling)
L-Methionine [outside] + H+ [outside] <=> L-Methionine [inside] + H+ [inside] (rxn09672; gapfilling)
H+ [outside] + Maltose [outside] <=> H+ [inside] + Maltose [inside] (rxn09673; gapfilling)
hexadecenoate [outside] <=> hexadecenoate [inside] (rxn09675; gapfilling)
Palmitate [outside] <=> Palmitate [inside] (rxn09676; gapfilling)
Oxidized glutathione [outside] <=> Oxidized glutathione [inside] (rxn09677; gapfilling)
L-Glutamine [outside] + H+ [outside] <=> L-Glutamine [inside] + H+ [inside] (rxn09678; gapfilling)
D-Glucose [outside] => D-Glucose [inside] (rxn09679; gapfilling)
Glycolaldehyde [outside] <=> Glycolaldehyde [inside] (rxn09680; gapfilling)
H+ [outside] + D-Fructose [outside] <=> H+ [inside] + D-Fructose [inside] (rxn09681; gapfilling)
Ethanol [outside] <=> Ethanol [inside] (rxn09683; gapfilling)
Ergosterol [outside] <=> Ergosterol [inside] (rxn09684; gapfilling)
TTP [outside] <=> TTP [inside] (rxn09686; gapfilling)
H+ [outside] + 7-8-Diaminononanoate [outside] <=> H+ [inside] + 7-8-Diaminononanoate [inside] (rxn09689; gapfilling)
H+ [outside] + L-Cysteine [outside] <=> H+ [inside] + L-Cysteine [inside] (rxn09690; gapfilling)
Carnitine [outside] <=> Carnitine [inside] (rxn09691; gapfilling)
H+ [outside] + BIOT [outside] <=> H+ [inside] + BIOT [inside] (rxn09693; gapfilling)
L-Arabinose [outside] <=> L-Arabinose [inside] (rxn09695; gapfilling)
Allantoate [outside] <=> Allantoate [inside] (rxn09697; gapfilling)
Allantoin [outside] <=> Allantoin [inside] (rxn09698; gapfilling)
Acetaldehyde [outside] <=> Acetaldehyde [inside] (rxn09700; gapfilling)
H+ [outside] + 8-Amino-7-oxononanoate [outside] <=> H+ [inside] + 8-Amino-7-oxononanoate [inside] (rxn09701; gapfilling)
H+ [outside] + 5-Aminolevulinate [outside] <=> H+ [inside] + 5-Aminolevulinate [inside] (rxn09702; gapfilling)
0.5 O2 [inside] + 2 H+ [inside] + mql7 [inside] <=> H2O [inside] + 2 H+ [outside] + Menaquinone 7 [inside] (rxn10045; gapfilling)
H2O [inside] + ATP [inside] + Stachydrine [outside] <=> ADP [inside] + Phosphate [inside] + H+ [inside] + Stachydrine [inside] (rxn10073; gapfilling)
0.5 O2 [inside] + 2 H+ [inside] + Ubiquinol-8 [inside] <=> H2O [inside] + 2 H+ [outside] + Ubiquinone-8 [inside] (rxn10112; gapfilling)
Formate [inside] + 3 H+ [inside] + Menaquinone 8 [inside] <=> CO2 [inside] + 2 H+ [outside] + Menaquinol 8 [inside] (rxn10115; gapfilling)
DMSO [inside] + Menaquinol 8 [outside] => H2O [inside] + Methyl sulfide [inside] + Menaquinone 8 [outside] (rxn10129; gapfilling)
  requires: Anaerobic dimethyl sulfoxide reductase chain B (EC 1.8.99.-) AND Anaerobic dimethyl sulfoxide reductase chain C (EC 1.8.99.-) AND Anaerobic dimethyl sulfoxide reductase chain A (EC 1.8.99.-)
H+ [outside] + Dihydro-3-coumaric acid [outside] <=> H+ [inside] + Dihydro-3-coumaric acid [inside] (rxn10134; gapfilling)
H+ [outside] + 3-Coumaric acid [outside] <=> H+ [inside] + 3-Coumaric acid [inside] (rxn10135; gapfilling)
Succinate [inside] + Tartrate [outside] <=> Succinate [outside] + Tartrate [inside] (rxn10137; gapfilling)
1,2-Propanediol [outside] <=> 1,2-Propanediol [inside] (rxn10140; gapfilling)
H2O [inside] + Nicotinamide ribonucleotide [outside] <=> H+ [inside] + ribose-5-phosphate [inside] + Nicotinamide [inside] (rxn10141; gapfilling)
Guanine [outside] <=> Guanine [inside] (rxn10142; gapfilling)
HYXN [outside] <=> HYXN [inside] (rxn10143; gapfilling)
H2O [inside] + ATP [inside] + L-Asparagine [outside] <=> ADP [inside] + Phosphate [inside] + H+ [inside] + L-Asparagine [inside] (rxn10144; gapfilling)
H2O [inside] + ATP [inside] + meso-2,6-Diaminopimelate [outside] <=> ADP [inside] + Phosphate [inside] + H+ [inside] + meso-2,6-Diaminopimelate [inside] (rxn10145; gapfilling)
H+ [outside] + Ethanol [outside] <=> H+ [inside] + Ethanol [inside] (rxn10146; gapfilling)
Carnitine [outside] + gamma-butyrobetaine [inside] <=> Carnitine [inside] + gamma-butyrobetaine [outside] (rxn10149; conditional)
  requires: L-carnitine/gamma-butyrobetaine antiporter
3 H+ [outside] + L-Malate [outside] <=> 3 H+ [inside] + L-Malate [inside] (rxn10156; gapfilling)
3 H+ [outside] + Fumarate [outside] <=> 3 H+ [inside] + Fumarate [inside] (rxn10158; gapfilling)
Succinate [inside] + Fumarate [outside] <=> Succinate [outside] + Fumarate [inside] (rxn10159; gapfilling)
D-Glyceraldehyde [outside] <=> D-Glyceraldehyde [inside] (rxn10164; gapfilling)
Phosphate [inside] + Glycerol-3-phosphate [outside] <=> Phosphate [outside] + Glycerol-3-phosphate [inside] (rxn10165; gapfilling)
H2O [inside] + ATP [inside] + L-Alanine [outside] <=> ADP [inside] + Phosphate [inside] + L-Alanine [inside] + H+ [inside] (rxn10170; gapfilling)
H+ [outside] + D-Lactate [outside] <=> H+ [inside] + D-Lactate [inside] (rxn10171; gapfilling)
H2O [inside] + ATP [inside] + Maltopentaose [outside] <=> ADP [inside] + Phosphate [inside] + H+ [inside] + Maltopentaose [inside] (rxn10172; gapfilling)
H2O [inside] + ATP [inside] + Maltotetraose [outside] <=> ADP [inside] + Phosphate [inside] + H+ [inside] + Maltotetraose [inside] (rxn10173; gapfilling)